Microbial biosynthesis of Gamma-PGA [, ]
Microbial synthesis of poly-γ-glutamic acid: current progress, challenges, and future perspectives. Zhiting Luo, et al. Biotechnol Biofuels. 2016;9:134. PMC4928254, F1

Microbial biosynthesis of γ-PGA [, ]. Types of substrates in the culture medium were mostly a variety of biomass materials, cane molasses, agro-industrial wastes, which could be degraded into C6 and C5 compound, entering into the main carbon metabolism via glycolysis and pentose phosphate pathway. In addition, glycerol as well as metabolic intermediates of citrate cycle was also used as candidate substrate []. The main byproducts were acetoin and 2,3-butanediol; other byproducts with little production were lactate, ethanol, and acetate []. PPP pentose phosphate pathway, G3P glyceraldehyde 3-phosphate, E1 glutamate dehydrogenase (GD), E2 glutamate 2-oxoglutarate aminotransferase, E3 glutamine synthetase (GS), E4 l-glutamic acid: pyruvate aminotransferase, E5 alanine racemase, E6 d-glutamic acid: pyruvate aminotransferase, E7 direction conversion, E8 PGA synthetase

Candidate Homo sapiens genes, from OCR of the figure and alias matching: C6, SLC26A4
